Reaction: L-Malate + 3-Acetylnicotinamide-NAD+ <-> H+ + Oxaloacetate + 3-Acetylnicotinamide-NADH (SABIO-RK)

Comamonas testosteroni: malate dehydrogenase (EC 1.1.1.37).
  3-Acetylnicotinamide-NAD+ + L-Malate => 3-Acetylnicotinamide-NADH + Oxaloacetate + H+; rate law Michaelis-Menten; pH 8.8; Km(3-Acetylnicotinamide-NAD+) 8.9e-05 ± 3e-06 M, concentration(L-Malate) 0.01 M, concentration(3-Acetylnicotinamide-NAD+) 0 to 0.0005 M